Tricaprilin (cpd09362) in ModelSEED biochemistry

formula C27H50O6, charge 0, mass 470.0; SMILES CCCCCCCC(=O)OCC(COC(=O)CCCCCCC)OC(=O)CCCCCCC; InChIKey VLPFTAMPNXLGLX-UHFFFAOYSA-N

Synonyms: 1,2,3-Propanetriol trioctanoate; 1,2,3-trioctanoylglycerol; Axona; Caprylic acid triglyceride; Caprylic acid, 1,2,3-propanetriyl ester; Caprylic triglyceride; Caprylin; Glycerin tricaprylate

KEGG C13044; ChEBI 76978

Consumed in:
- H2O + Tricaprilin => H+ + octanoate + 1,2-dicapryloyl-sn-glycerol (rxn51105)
- H2O + Tricaprilin => H+ + octanoate + 2,3-dioctanoyl-sn-glycerol (rxn51106)
- H2O + Tricaprilin <=> H+ + octanoate + dioctanoylglycerol (rxn52521)